Reaction: (3R)-3-hydroxydotriacontanoyl-CoA (MNXM819337) = trans-dotriaconta-2-enoyl-CoA (MNXM819338) + H2O (WATER)
Mass and charge balanced.
Compounds:
- (3R)-3-hydroxydotriacontanoyl-CoA (MNXM819337; metacycM:CPD-22013), C53H94N7O18P3S, charge -4, SMILES CCCCCCCCCCCCCCCCCCCCCCCCCCCCC[C@@H](O)CC(=O)SCCNC(=O)CCNC(=O)[C@H](O)C(C)(C)COP(=O)([O-])OP(=O)([O-])OC[C@H]1O[C@@H](N2C=NC3=C2N=CN=C3N)[C@H](O)[C@@H]1OP(=O)([O-])[O-]
- trans-dotriaconta-2-enoyl-CoA (MNXM819338; metacycM:CPD-22014), C53H92N7O17P3S, charge -4, SMILES CCCCCCCCCCCCCCCCCCCCCCCCCCCCC/C=C/C(=O)SCCNC(=O)CCNC(=O)[C@H](O)C(C)(C)COP(=O)([O-])OP(=O)([O-])OC[C@H]1O[C@@H](N2C=NC3=C2N=CN=C3N)[C@H](O)[C@@H]1OP(=O)([O-])[O-]
- H2O (WATER; mnx:WATER), H2O, charge 0, SMILES [H]O[H]

The same reaction in each source database:
- MetaCyc: (3R)-3-hydroxydotriacontanoyl-CoA => trans-dotriaconta-2-enoyl-CoA + H2O

Names: very-long-chain (3R)-3-hydroxyacyl-CoA dehydratase
EC numbers: 4.2.1.134 (very-long-chain (3R)-3-hydroxyacyl-CoA dehydratase)
Source identifiers: MetaCyc RXN-20342
MetaNetX MNXR164752
